Pathway figure: An illustration of the known physiological pathways of one allo-BA, (taurine-conjugated)-allo-cholic acid, (T)ACA
Paper: Planar Bile Acids in Health and Disease. Stephanie J. Shiffka, et al. Biochim Biophys Acta. ;1859(11):2269-2276. PMC5734676, F2
Text mining of the figure suggests these Homo sapiens genes: ABCB11, SLC10A1, AKR1D1, NR1H4, SLCO1A2

Caption: An illustration of the known physiological pathways of one allo-BA, (taurine-conjugated)-allo-cholic acid, (T)ACA. The mechanisms shown below have been shown experimentally to occur in non-human systems as detailed in the text. In pathway 1, tauro-allo-cholic acid, (T)ACA. The mechanisms shown below have been shown experimentally to occur in non-human systems as detailed in the text. In pathway 1, tauro-allo-cholic acid is transported into hepatocytes by Ntcp and Oatp. In pathway 2, (T)ACA is transported efficiently into the hepatocyte nucleus and is capable of activating FXR, though the mechanism through which this happens is unknown. A question mark (?) indicates that the current mechanism of membrane penetration is unknown, such as in pathway 4, in which (T)ACA is transported into the bile canaliculus from hepatocytes through an unknown mechanism. In addition, (T)ACA inhibits but is not transported by Bsep. In the center simplified cholesterol metabolism schematic (3), the mechanism of planar BA formation is assumed to be via SRD5A-mediated cholesterol metabolism, though this has not been definitively proven as of yet.
